MNXR184169: reaction in the MetaNetX namespace

Reaction: 6alpha-hydroxygermacra-1(10),4,11(13)-trien-12-oate + Flavin + H2O = germacra-1(10),4,11(13)-trien-12-oate + Reduced flavin + O2
Not balanced or not checked.
Compounds:
- 6alpha-hydroxygermacra-1(10),4,11(13)-trien-12-oate (MNXM147869; chebi:141318), C15H21O3, charge -1, SMILES C=C(C(=O)[O-])[C@@H]1CC/C(C)=C/CC/C(C)=C/[C@H]1O
- Flavin (MNXM729101; seedM:cpd11630), C12H9N4O2*, charge 0, SMILES [*]N1C2=CC(C)=C(C)C=C2N=C2C(=O)NC(=O)N=C21
- H2O (WATER; mnx:WATER), H2O, charge 0, SMILES [H]O[H]
- germacra-1(10),4,11(13)-trien-12-oate (MNXM1830; chebi:61301), C15H21O2, charge -1, SMILES C=C(C(=O)[O-])[C@H]1C/C=C(\C)CC/C=C(\C)CC1
- Reduced flavin (MNXM728242; seedM:cpd21035), C12H11N4O2*, charge 0, SMILES [*]N1C2=CC(C)=C(C)C=C2NC2C(=O)NC(=O)N=C21
- O2 (MNXM735438; chebi:15379), O2, charge 0, SMILES O=O

The same reaction in each source database:
- ModelSEED rxn41657: O2 + Germacrene A acid + Reduced flavin = H2O + H+ + Flavin + 6alpha-germacrene A acid
